Relations of Homo sapiens IGLV2-14 in Comparative Toxicogenomics Database, through Pathway Commons

IGLV2-14 is affected by 2,3,7,8-tetrachlorodibenzodioxine [PMID 22574217]; perfluorooctanoic acid [PMID 36326898].